Pathway: riboflavin biosynthesis
Organism: Helicobacter hepaticus (strain ATCC 51449 / 3B1)

Class: Cofactor biosynthesis

Sub-pathway: 2-hydroxy-3-oxobutyl phosphate from D-ribulose 5-phosphate
Step 1 of 1: 3,4-dihydroxy-2-butanone 4-phosphate synthase, gene ribB (HH_0208), UniProt Q7VJN5, EC 4.1.99.12
  D-ribulose 5-phosphate = (2S)-2-hydroxy-3-oxobutyl phosphate + formate + H(+) [RHEA:18457]
  Cofactors: Mg(2+), Mn(2+)

Sub-pathway: 5-amino-6-(D-ribitylamino)uracil from GTP
Step 1 of 4: GTP cyclohydrolase-2, gene ribA (HH_0044), UniProt Q7VK48, EC 3.5.4.25
  GTP + 4 H2O = 2,5-diamino-6-hydroxy-4-(5-phosphoribosylamino)-pyrimidine + formate + 2 phosphate + 3 H(+) [RHEA:23704]
  Cofactors: Zn(2+)
  Evidence for the pathway: by sequence model

Sub-pathway: riboflavin from 2-hydroxy-3-oxobutyl phosphate and 5-amino-6-(D-ribitylamino)uracil
Step 1 of 2: 6,7-dimethyl-8-ribityllumazine synthase, gene ribH (HH_0038), UniProt Q7VK54, EC 2.5.1.78
  (2S)-2-hydroxy-3-oxobutyl phosphate + 5-amino-6-(D-ribitylamino)uracil = 6,7-dimethyl-8-(1-D-ribityl)lumazine + phosphate + 2 H2O + H(+) [RHEA:26152]
  Evidence for the pathway: by sequence model
